Irf3: innate immunity interactions
Curated in InnateDB. Organism: Mus musculus.

- Irf3 physically associates with Ifit1 promoter (physical association; Ifit1 DNA). chromatin immunoprecipitation assay, fibroblast, embryonic fibroblast cell line, PMID 23596302
- Irf3 physically associates with Ifnb1 promoter (physical association; Ifnb1 DNA). chromatin immunoprecipitation assay, macrophage, bone marrow, PMID 22902624